DHX58: pathway-derived functional interactions
Reactome functional interaction network. Organism: Homo sapiens.

DHX58 is acted on by [expression control] STAT1, STAT2.
DHX58 is functionally linked, without direction, to [same reaction] HERC5, ISG15, RIGI, UBA7, UBE2L6.